Data on one enzyme class from the literature (BRENDA) (part 9 of 11)
Reaction: 5,10-methylenetetrahydrofolate + glycine + H2O = tetrahydrofolate + L-serine
Reaction and mechanism in Salmonella enterica subsp. enterica serovar Typhimurium: 5,10-methylenetetrahydrofolate + glycine + H2O = tetrahydrofolate + L-serine (mechanism) [Schirch 1982]; 5,10-methylenetetrahydrofolate + glycine + H2O = tetrahydrofolate + L-serine (stereochemistry) [Schirch 1982]
Natural substrates and products in Salmonella enterica subsp. enterica serovar Typhimurium: L-serine + tetrahydrofolate -> glycine + 5,10-methylenetetrahydrofolate + H2O (may play important role in central nervous system) [Schirch 1982]; 5,10-methylenetetrahydrofolate + glycine + H2O <=> tetrahydrofolate + L-serine [Milano 2015]
Substrates and products in Salmonella enterica subsp. enterica serovar Typhimurium: alpha-methylserine + tetrahydrofolate -> D-alanine + 5,10-methylenetetrahydrofolate [Schirch 1982]; L-serine + tetrahydrofolate -> glycine + 5,10-methylenetetrahydrofolate + H2O [Schirch 1982]; no: L-threonine [Schirch 1982]; enzyme transaminates D-alanine to pyruvate and pyridoxamine phosphate [Schirch 1982]
Cofactors in Salmonella enterica subsp. enterica serovar Typhimurium: 5,10-methylenetetrahydrofolate [Milano 2015]; pyridoxal 5'-phosphate (dependent on) [Milano 2015]; tetrahydrofolate [Milano 2015]
Function in Salmonella enterica subsp. enterica serovar Typhimurium: evolution (SHMT is a ubiquitous enzyme and its sequence and structure were conserved during divergent evolution. SHMT belongs to the fold type-I superfamily of PLP-dependent enzymes, a very complex group of proteins arising from an intricate evolutionary process) [Milano 2015]; analysis of buried water clusters in the inner region of the SHMT dimers using the enzyme crystal structure, PDB 3GBX, molecular dynamics, overview [Milano 2015]; physiological function (SHMTs are an important group of pyridoxal-5'-phosphate-dependent enzymes that catalyze the reversible conversion of L-serine and tetrahydropteroylglutamate to glycine and 5,10-methylenetetrahydropteroylglutamate. The enzyme plays a central role in one-carbon unit metabolism. SHMT also catalyzes the H4PteGlu-independent cleavage of many 3-hydroxyamino acids and the decarboxylation of aminomalonate, at rates similar to that of H4PteGlu-dependent serine cleavage) [Milano 2015]
Localisation in Salmonella enterica subsp. enterica serovar Typhimurium: cytoplasm [Schirch 1982]
Subunits in Salmonella enterica subsp. enterica serovar Typhimurium: dimer (analysis of buried water clusters in the inner region of the SHMT dimers using the enzyme crystal structure, molecular dynamics, overview) [Milano 2015]
Application in Salmonella enterica subsp. enterica serovar Typhimurium: drug development (the enzyme represents a potential target for chemotherapeutics) [Milano 2015]
Substrates and products in Trichomonas vaginalis: L-serine + tetrahydrofolate -> glycine + 5,10-methylenetetrahydrofolate + H2O [Mukherjee 2006]
Activators (+) in Trichomonas vaginalis: pyridoxal phosphate [Mukherjee 2006]
KM in Trichomonas vaginalis: 0.3 mM for tetrahydrofolate (mutant K251R, without pyridoxal phosphate) [Mukherjee 2006]; 0.89 mM for tetrahydrofolate (wild-type, in the presence of 0.25 mM pyridoxal phosphate) [Mukherjee 2006]; 1 mM for tetrahydrofolate (wild-type, without pyridoxal phosphate) [Mukherjee 2006]; 1.16 mM for tetrahydrofolate (mutant K251R, in the presence of 0.25 mM pyridoxal phosphate) [Mukherjee 2006]
kcat in Trichomonas vaginalis: 0.005 s-1 for tetrahydrofolate (mutant K251R, without pyridoxal phosphate) [Mukherjee 2006]; 1.13 s-1 for tetrahydrofolate (mutant K251R, in the presence of 0.25 mM pyridoxal phosphate) [Mukherjee 2006]; 1.29 s-1 for tetrahydrofolate (wild-type, without pyridoxal phosphate) [Mukherjee 2006]; 1.3 s-1 for tetrahydrofolate (wild-type, in the presence of 0.25 mM pyridoxal phosphate) [Mukherjee 2006]
Localisation in Trichomonas vaginalis: hydrogenosome (enzyme possesses a putative N-terminal hydrogenosomal presequence) [Mukherjee 2006]
Variants in Trichomonas vaginalis: K251Q (oligomeric structure not affected, but inactive in both the presence and absence of pyridoxal phosphate) [Mukherjee 2006]; K251R (oligomeric structure not affected, catalytic activity in the presence of pyridoxal phosphate also unaffected) [Mukherjee 2006]
Subunits in Trichomonas vaginalis: homodimer (immunoblotting) [Mukherjee 2006]
Molecular weight in Trichomonas vaginalis: 50000 Da (sequence analysis) [Mukherjee 2006]
Cloning in Trichomonas vaginalis: wild-type and mutants cloned into vector pET-29B and expressed in Escherichia coli BL21(DE3) cells, moreover expressed in Trichomonas vaginalis with a C-terminal HA tag [Mukherjee 2006]
Purification in Trichomonas vaginalis: by Ni affinity chromatography, more than 98% pure [Mukherjee 2006]
Application in Trichomonas vaginalis: medicine (enzyme is distinct from its prokaryotic and eukaryotic counterparts, thus is a potential drug target) [Mukherjee 2006]
Natural substrates and products in Hydrogenobacter thermophilus: 5,10-methylenetetrahydrofolate + glycine + H2O -> tetrahydrofolate + L-serine [Chiba 2012]
Substrates and products in Hydrogenobacter thermophilus: 5,10-methylenetetrahydrofolate + glycine + H2O -> tetrahydrofolate + L-serine (tetrahydrofolate-dependent SHMT activity, modeling of substrate binding, overview) [Chiba 2012]; the enzyme also exhibits tetrahydrofolate-independent aldolase activity, EC 4.1.2.5, toward beta-hydroxyamino acids, producing glycine and aldehydes [Chiba 2012]
Cofactors in Hydrogenobacter thermophilus: pyridoxal 5'-phosphate (dependent on) [Chiba 2012]
KM in Hydrogenobacter thermophilus: 0.28 mM for L-serine (pH 7.5, 70°C) [Chiba 2012]; 0.68 mM for glycine (pH 7.5, 70°C) [Chiba 2012]
kcat in Hydrogenobacter thermophilus: 5 s-1 for glycine (pH 7.5, 70°C) [Chiba 2012]; 18.7 s-1 for L-serine (pH 7.5, 70°C) [Chiba 2012]
kcat/KM in Hydrogenobacter thermophilus: 6.4 mM-1 s-1 for glycine (pH 7.5, 70°C) [Chiba 2012]; 66.8 mM-1 s-1 for L-serine (pH 7.5, 70°C) [Chiba 2012]
Source tissue in Hydrogenobacter thermophilus: cell culture (optimum growth temperature of 70-75°C) [Chiba 2012]
Subunits in Hydrogenobacter thermophilus: homodimer (2 * 48700, SDS-PAGE) [Chiba 2012]
Molecular weight in Hydrogenobacter thermophilus: 48700 Da (2 * 48700, SDS-PAGE) [Chiba 2012]; 74000 Da (gel filtration) [Chiba 2012]
pH optimum in Hydrogenobacter thermophilus: 7.5 (assay at) [Chiba 2012]
Temperature optimum in Hydrogenobacter thermophilus: 70 °C (assay at) [Chiba 2012]
Thermal stability in Hydrogenobacter thermophilus: the enzyme shows high thermostability [Chiba 2012]
Cloning in Hydrogenobacter thermophilus: gene HTH1832, overexpression in Escherichia coli [Chiba 2012]
Natural substrates and products in Aphanothece halophytica: 5,10-methylenetetrahydrofolate + glycine + H2O <=> tetrahydrofolate + L-serine [Waditee-Sirisattha 2012, Waditee-Sirisattha 2017]; tetrahydrofolate + L-serine <=> 5,10-methylenetetrahydrofolate + glycine + H2O [Waditee-Sirisattha 2017]
Substrates and products in Aphanothece halophytica: purified recombinant ApSHMT protein exhibits catalytic reactions for DL-threo-3-phenylserine as well as for L-serine [Waditee-Sirisattha 2012]
Cofactors in Aphanothece halophytica: pyridoxal 5'-phosphate (dependent on) [Waditee-Sirisattha 2012, Waditee-Sirisattha 2017]
Inhibitors (-) in Aphanothece halophytica: NaCl (60% inhibition at 100 mM, restored to 66-71% activity in presence of 50 mM glycine betaine) [Waditee-Sirisattha 2012]
Function in Aphanothece halophytica: amino acid residues important for the structure and function of SHMT are Y56, D202, and K231 for the interaction with pyridoxal 5'-phosphate, R64 and D73 for inter-subunit interaction, H127 for cofactor binding, and P258 and R363 for substrate interaction [Waditee-Sirisattha 2012]; physiological function (salt-induced ApSHMT increases the level of glycine betaine via L-serine and choline and confers tolerance to salinity stress) [Waditee-Sirisattha 2012]; physiological function (Synechococcus elongatus PCC7942 cells expressing the enzyme from Aphanothece halophytica reveal an increase in growth under salt stress condition) [Waditee-Sirisattha 2017]
Expression in Aphanothece halophytica: up-regulated (high salinity also strongly induces the transcript level of ApSHMT in Aphanothece halophytica) [Waditee-Sirisattha 2012]
pH optimum in Aphanothece halophytica: 9 (assay at) [Waditee-Sirisattha 2012]
Temperature optimum in Aphanothece halophytica: 25 °C (assay at) [Waditee-Sirisattha 2012]
Stability in Aphanothece halophytica: glycine betaine protects the ApSHMT enzyme activity in vitro [Waditee-Sirisattha 2012]
Cloning in Aphanothece halophytica: DNA and amino acid sequence determination and analysis, overexpression in Escherichia coli resulting in the increased accumulation of glycine and L-serine. Choline and glycine betaine levels are also significantly increased. Under high salinity, the growth rate of ApSHMT-expressing cells is faster compared to its respective control [Waditee-Sirisattha 2012]; expressed in Synechococcus elongatus strain PCC7942 [Waditee-Sirisattha 2017]
Purification in Aphanothece halophytica: recombinant enzyme from Escherichia coli [Waditee-Sirisattha 2012]
Natural substrates and products in Alcanivorax sp.: 5,10-methylenetetrahydrofolate + glycine + H2O <=> tetrahydrofolate + L-serine [Yuan 2014]
Substrates and products in Alcanivorax sp.: the enzyme is also active with DL-threo-3-phenylserine [Yuan 2014]
Cofactors in Alcanivorax sp.: 5,10-methylenetetrahydrofolate [Yuan 2014]; pyridoxal 5'-phosphate (dependent on) [Yuan 2014]; tetrahydrofolate [Yuan 2014]
Metals and ions in Alcanivorax sp.: Mg2+, K+, Na+and EDTA have no significant effect on the enzyme activity [Yuan 2014]
Inhibitors (-) in Alcanivorax sp.: Cu2+ (strong inhibition) [Yuan 2014]; SDS (strong inhibition) [Yuan 2014]
Subunits in Alcanivorax sp.: x * 45200, about, sequence calculation, recombinant enzyme, SDS-PAGE [Yuan 2014]
Molecular weight in Alcanivorax sp.: 45200 Da (x * 45200, about, sequence calculation, recombinant enzyme, SDS-PAGE) [Yuan 2014]
pH optimum in Alcanivorax sp.: 7 [Yuan 2014]
pH range in Alcanivorax sp.: 5.5-9.5 (activity range, profile overview) [Yuan 2014]
Temperature optimum in Alcanivorax sp.: 50 °C [Yuan 2014]
Temperature range in Alcanivorax sp.: 30-60 °C (activity range, profile overview) [Yuan 2014]
pH stability in Alcanivorax sp.: 6-8 (purified recombinant enzyme, over 60% maximal activity remains after 24 h at pH 6.0-7.5, 4°C, less than 20% of maximal activity at pH 8.0) [Yuan 2014]
Cloning in Alcanivorax sp.: gene glyA, DNa and amino acid sequence determination and analysis, subcloning in Escherichia coli strain DH5alpha, sequence comparison, recombinant expression of GST-tagged enzyme in Escherichia coli strain BL21 (DE3) [Yuan 2014]
Substrates and products in Spinacia oleracea: L-serine + tetrahydrofolate -> glycine + 5,10-methylenetetrahydrofolate + H2O [Henricson 1988]
Inhibitors (-) in Spinacia oleracea: carboxymethoxylamine (strong) [Henricson 1988]
Ki in Spinacia oleracea: 0.014 mM for carboxymethoxylamine [Henricson 1988]
KM in Spinacia oleracea: 0.15-0.9 mM for L-serine [Henricson 1988]
Specific activity in Spinacia oleracea: 7.8 µmol/min/mg [Henricson 1988]
Localisation in Spinacia oleracea: mitochondrion [Henricson 1988]
Source tissue in Spinacia oleracea: leaf [Henricson 1988]
Subunits in Spinacia oleracea: homotetramer (4 * 53000, SDS-PAGE) [Henricson 1988]
Molecular weight in Spinacia oleracea: 53000 Da (4 * 53000, SDS-PAGE) [Henricson 1988]; 209000 Da (gel filtration) [Henricson 1988]
pH optimum in Spinacia oleracea: 8.5 [Henricson 1988]
Stability in Spinacia oleracea: folate stabilizes [Henricson 1988]
Storage in Spinacia oleracea: 4°C, 8 weeks in the presence of folate [Henricson 1988]
Reaction and mechanism in Neurospora crassa: 5,10-methylenetetrahydrofolate + glycine + H2O = tetrahydrofolate + L-serine (mechanism) [Schirch 1982, Ogawa 2000]; 5,10-methylenetetrahydrofolate + glycine + H2O = tetrahydrofolate + L-serine (stereochemistry) [Schirch 1982]; 5,10-methylenetetrahydrofolate + glycine + H2O = tetrahydrofolate + L-serine (enzyme exhibits threonine aldolase activity (EC 4.1.2.5), but the two enzymes are distinct) [Ogawa 2000]
Natural substrates and products in Neurospora crassa: L-serine + tetrahydrofolate -> glycine + 5,10-methylenetetrahydrofolate + H2O (may play important role in central nervous system) [Schirch 1982]; L-serine + tetrahydrofolate -> glycine + 5,10-methylenetetrahydrofolate + H2O [Ogawa 2000]
Substrates and products in Neurospora crassa: alpha-methylserine + tetrahydrofolate -> D-alanine + 5,10-methylenetetrahydrofolate [Schirch 1982, Ogawa 2000]; L-serine + tetrahydrofolate -> glycine + 5,10-methylenetetrahydrofolate + H2O [Schirch 1982]; no: L-threonine [Schirch 1982]; enzyme transaminates D-alanine to pyruvate and pyridoxamine phosphate [Schirch 1982, Ogawa 2000]; review and comparison of enzyme activity, threonine aldolase and allothreonine aldolase activity from various sources [Ogawa 2000]
Inhibitors (-) in Neurospora crassa: 4-chloro-L-threonine [Ogawa 2000]
Localisation in Neurospora crassa: cytoplasm [Schirch 1982]
Natural substrates and products in Saccharolobus solfataricus: L-serine + tetrahydrofolate -> glycine + 5,10-methylenetetrahydrofolate + H2O (key enzyme of serine pathway for assimilation of C1-compounds) [Fratte 1997]
Substrates and products in Saccharolobus solfataricus: L-serine + modified folate -> glycine + modified methylenefolate (not: tetrahydrofolate, synthetic modified folate derivate) [Fratte 1997]; L-Ser + tetrahydrofolate -> glycine + 5,10-methylenetetrahydrofolate + H2O [Paiardini 2003]
Cofactors in Saccharolobus solfataricus: pyridoxal 5'-phosphate [Fratte 1997]
Inhibitors (-) in Saccharolobus solfataricus: L-cysteine [Fratte 1997]; NaCNBH3 [Fratte 1997]
Subunits in Saccharolobus solfataricus: dimer (2 * 53000, SDS-PAGE) [Fratte 1997]
Molecular weight in Saccharolobus solfataricus: 53000 Da (2 * 53000, SDS-PAGE) [Fratte 1997]
Thermal stability in Saccharolobus solfataricus: thermophilic enzyme. Thermal stability of SHMT can be achieved mainly through three strategies: 1. increased number of charged residues at the protein surface, 2. increased hydrophobicity of the protein core, and 3. substitution of thermolabile residues exposed to the solvent [Paiardini 2003]
Purification in Saccharolobus solfataricus: recombinant enzyme [Fratte 1997]
Natural substrates and products in Medicago truncatula: 5,10-methylenetetrahydrofolate + glycine + H2O <=> tetrahydrofolate + L-serine [Ruszkowski 2018]; tetrahydrofolate + L-serine <=> 5,10-methylenetetrahydrofolate + glycine + H2O [Ruszkowski 2018]
Cofactors in Medicago truncatula: pyridoxal 5'-phosphate [Ruszkowski 2018]
Localisation in Medicago truncatula: chloroplast [Ruszkowski 2018]
Subunits in Medicago truncatula: tetramer [Ruszkowski 2018]
Molecular weight in Medicago truncatula: 150000 Da (gel filtration) [Ruszkowski 2018]; 197000 Da (theoretical molecular mass of the tetramer) [Ruszkowski 2018]
Crystal structure in Medicago truncatula: apoenzyme,hanging drop vapor diffusion method, using 55% tacsimate pH 7.0. Enzyme bound to reaction intermediates, hanging drop vapor diffusion method, using 75 mM MES pH 6.5, 19%(w/v) polyethylene glycol 3350 and 150 mMammonium acetate [Ruszkowski 2018]
Cloning in Medicago truncatula: expressed in Escherichia coli BL21 gold cells [Ruszkowski 2018]
Purification in Medicago truncatula: HisTrap resin column chromatography and Superdex S200 gel filtration [Ruszkowski 2018]
Substrates and products in Corynebacterium glutamicum: L-serine + tetrahydrofolate -> glycine + 5,10-methylenetetrahydrofolate + H2O [Stolz 2007, Schweitzer 2009]
Cofactors in Corynebacterium glutamicum: pyridoxal 5'-phosphate [Schweitzer 2009]
Activators (+) in Corynebacterium glutamicum: 5,6,7,8-tetrahydrofolate (control of SHMT activity by the availability of 5,6,7,8-tetrahydrofolate) [Stolz 2007]; pyridoxal 5'-phosphate [Stolz 2007]
Specific activity in Corynebacterium glutamicum: 0.0385 µmol/min/mg (in the presence of glycine, in 200 mM HEPES buffer, pH 7.0) [Schweitzer 2009]
Expression in Corynebacterium glutamicum: up-regulated (about 3fold increase of SHMT activity during exponential growth with a further increase at the onset of the stationary phase, the essential SHMT has highest activity in the stationary phase and the regulator GlyR acts as an activator of transcription in this growth phase. Addition of glycine results in a slight but significant increase of SHMTactivity by 75%) [Schweitzer 2009]
Variants in Corynebacterium glutamicum: SHMT activity controlled by Ptac, greatly reduced SHMT activity if no isopropyl-thio-beta-D-galactopyranoside is present, is explicitly prone to chromosomal mutations and rearrangements, thus making the strain unsuitable for large-scale fermentations [Stolz 2007]
Application in Corynebacterium glutamicum: pharmacology (L-serine is required for pharmaceutical purposes, availability of a sugar-based microbial process for its production is desirable, however, SHMT prevents overproduction of L-serine, control of the essential SHMT activity by a novel physiological approach) [Stolz 2007]
Inhibitors (-) in Leishmania major: D-cycloserine (overexpression of SHMT-S increases resistance in a rich folate containing medium) [Gagnon 2006]; Thiosemicarbazide (poorly active against promastigotes, but SHMT-S transfectants can provide a small but significant resistance) [Gagnon 2006]
Localisation in Leishmania major: cytosol (SHMT-S) [Gagnon 2006]; SHMT-L in an organelle that has hallmarks of the parasite mitochondrion [Gagnon 2006]
Molecular weight in Leishmania major: 50600 Da (sequence analysis, SHMT-S) [Gagnon 2006]; 53100 Da (sequence analysis, SHMT-L) [Gagnon 2006]
Cloning in Leishmania major: both isoforms cloned in frame with EGFP at their C-terminus and transfected into Leishmania major [Gagnon 2006]
Application in Leishmania major: analysis (protein sequence of the two isoforms, the short form SHMT-S and the long form SHMT-L, show 59% identity) [Gagnon 2006]
Natural substrates and products in Burkholderia cenocepacia: 5,10-methylenetetrahydrofolate + glycine + H2O <=> tetrahydrofolate + L-serine [Milano 2015]
Cofactors in Burkholderia cenocepacia: 5,10-methylenetetrahydrofolate [Milano 2015]; pyridoxal 5'-phosphate (dependent on) [Milano 2015]; tetrahydrofolate [Milano 2015]
Function in Burkholderia cenocepacia: evolution (SHMT is a ubiquitous enzyme and its sequence and structure were conserved during divergent evolution. SHMT belongs to the fold type-I superfamily of PLP-dependent enzymes, a very complex group of proteins arising from an intricate evolutionary process) [Milano 2015]; analysis of buried water clusters in the inner region of the SHMT dimers using the enzyme crystal structure, PDB 4N0W, molecular dynamics, overview [Milano 2015]; physiological function (SHMTs are an important group of pyridoxal-5'-phosphate-dependent enzymes that catalyze the reversible conversion of L-serine and tetrahydropteroylglutamate to glycine and 5,10-methylenetetrahydropteroylglutamate. The enzyme plays a central role in one-carbon unit metabolism. SHMT also catalyzes the H4PteGlu-independent cleavage of many 3-hydroxyamino acids and the decarboxylation of aminomalonate, at rates similar to that of H4PteGlu-dependent serine cleavage) [Milano 2015]
Subunits in Burkholderia cenocepacia: dimer (analysis of buried water clusters in the inner region of the SHMT dimers using the enzyme crystal structure, molecular dynamics, overview) [Milano 2015]
Application in Burkholderia cenocepacia: drug development (the enzyme represents a potential target for chemotherapeutics) [Milano 2015]
Natural substrates and products in Burkholderia pseudomallei: 5,10-methylenetetrahydrofolate + glycine + H2O <=> tetrahydrofolate + L-serine [Milano 2015]
Cofactors in Burkholderia pseudomallei: 5,10-methylenetetrahydrofolate [Milano 2015]; pyridoxal 5'-phosphate (dependent on) [Milano 2015]; tetrahydrofolate [Milano 2015]
Function in Burkholderia pseudomallei: evolution (SHMT is a ubiquitous enzyme and its sequence and structure were conserved during divergent evolution. SHMT belongs to the fold type-I superfamily of PLP-dependent enzymes, a very complex group of proteins arising from an intricate evolutionary process) [Milano 2015]; analysis of buried water clusters in the inner region of the SHMT dimers using the enzyme crystal structure, PDB 3ECD, molecular dynamics, overview [Milano 2015]; physiological function (SHMTs are an important group of pyridoxal-5'-phosphate-dependent enzymes that catalyze the reversible conversion of L-serine and tetrahydropteroylglutamate to glycine and 5,10-methylenetetrahydropteroylglutamate. The enzyme plays a central role in one-carbon unit metabolism. SHMT also catalyzes the H4PteGlu-independent cleavage of many 3-hydroxyamino acids and the decarboxylation of aminomalonate, at rates similar to that of H4PteGlu-dependent serine cleavage) [Milano 2015]
Subunits in Burkholderia pseudomallei: dimer (analysis of buried water clusters in the inner region of the SHMT dimers using the enzyme crystal structure, molecular dynamics, overview) [Milano 2015]
Application in Burkholderia pseudomallei: drug development (the enzyme represents a potential target for chemotherapeutics) [Milano 2015]
Natural substrates and products in Campylobacter jejuni: 5,10-methylenetetrahydrofolate + glycine + H2O <=> tetrahydrofolate + L-serine [Milano 2015]
Cofactors in Campylobacter jejuni: 5,10-methylenetetrahydrofolate [Milano 2015]; pyridoxal 5'-phosphate (dependent on) [Milano 2015]; tetrahydrofolate [Milano 2015]
Function in Campylobacter jejuni: evolution (SHMT is a ubiquitous enzyme and its sequence and structure were conserved during divergent evolution. SHMT belongs to the fold type-I superfamily of PLP-dependent enzymes, a very complex group of proteins arising from an intricate evolutionary process) [Milano 2015]; analysis of buried water clusters in the inner region of the SHMT dimers using the enzyme crystal structure, PDB 3N0L, molecular dynamics, overview [Milano 2015]; physiological function (SHMTs are an important group of pyridoxal-5'-phosphate-dependent enzymes that catalyze the reversible conversion of L-serine and tetrahydropteroylglutamate to glycine and 5,10-methylenetetrahydropteroylglutamate. The enzyme plays a central role in one-carbon unit metabolism. SHMT also catalyzes the H4PteGlu-independent cleavage of many 3-hydroxyamino acids and the decarboxylation of aminomalonate, at rates similar to that of H4PteGlu-dependent serine cleavage) [Milano 2015]
Subunits in Campylobacter jejuni: dimer (analysis of buried water clusters in the inner region of the SHMT dimers using the enzyme crystal structure, molecular dynamics, overview) [Milano 2015]
Application in Campylobacter jejuni: drug development (the enzyme represents a potential target for chemotherapeutics) [Milano 2015]
Natural substrates and products in Rickettsia rickettsii: 5,10-methylenetetrahydrofolate + glycine + H2O <=> tetrahydrofolate + L-serine [Milano 2015]
Cofactors in Rickettsia rickettsii: 5,10-methylenetetrahydrofolate [Milano 2015]; pyridoxal 5'-phosphate (dependent on) [Milano 2015]; tetrahydrofolate [Milano 2015]
Function in Rickettsia rickettsii: evolution (SHMT is a ubiquitous enzyme and its sequence and structure were conserved during divergent evolution. SHMT belongs to the fold type-I superfamily of PLP-dependent enzymes, a very complex group of proteins arising from an intricate evolutionary process) [Milano 2015]; analysis of buried water clusters in the inner region of the SHMT dimers using the enzyme crystal structure, PDB 4J5U, molecular dynamics, overview [Milano 2015]; physiological function (SHMTs are an important group of pyridoxal-5'-phosphate-dependent enzymes that catalyze the reversible conversion of L-serine and tetrahydropteroylglutamate to glycine and 5,10-methylenetetrahydropteroylglutamate. The enzyme plays a central role in one-carbon unit metabolism. SHMT also catalyzes the H4PteGlu-independent cleavage of many 3-hydroxyamino acids and the decarboxylation of aminomalonate, at rates similar to that of H4PteGlu-dependent serine cleavage) [Milano 2015]
Subunits in Rickettsia rickettsii: dimer (analysis of buried water clusters in the inner region of the SHMT dimers using the enzyme crystal structure, molecular dynamics, overview) [Milano 2015]
Application in Rickettsia rickettsii: drug development (the enzyme represents a potential target for chemotherapeutics) [Milano 2015]
Natural substrates and products in Staphylococcus aureus: 5,10-methylenetetrahydrofolate + glycine + H2O <=> tetrahydrofolate + L-serine [Milano 2015]
Cofactors in Staphylococcus aureus: 5,10-methylenetetrahydrofolate [Milano 2015]; pyridoxal 5'-phosphate (dependent on) [Milano 2015]; tetrahydrofolate [Milano 2015]
Function in Staphylococcus aureus: evolution (SHMT is a ubiquitous enzyme and its sequence and structure were conserved during divergent evolution. SHMT belongs to the fold type-I superfamily of PLP-dependent enzymes, a very complex group of proteins arising from an intricate evolutionary process) [Milano 2015]; analysis of buried water clusters in the inner region of the SHMT dimers using the enzyme crystal structure, PDB 3PGY, molecular dynamics, overview [Milano 2015]; physiological function (SHMTs are an important group of pyridoxal-5'-phosphate-dependent enzymes that catalyze the reversible conversion of L-serine and tetrahydropteroylglutamate to glycine and 5,10-methylenetetrahydropteroylglutamate. The enzyme plays a central role in one-carbon unit metabolism. SHMT also catalyzes the H4PteGlu-independent cleavage of many 3-hydroxyamino acids and the decarboxylation of aminomalonate, at rates similar to that of H4PteGlu-dependent serine cleavage) [Milano 2015]
Subunits in Staphylococcus aureus: dimer (analysis of buried water clusters in the inner region of the SHMT dimers using the enzyme crystal structure, molecular dynamics, overview) [Milano 2015]
Application in Staphylococcus aureus: drug development (the enzyme represents a potential target for chemotherapeutics) [Milano 2015]

Enzyme: EC 2.1.2.1: glycine hydroxymethyltransferase.
Protein in Salmonella enterica subsp. enterica serovar Typhimurium: studied in [Schirch 1982]; glyA (P0A2E1) (gene glyA) [Milano 2015]
Names used in Salmonella enterica subsp. enterica serovar Typhimurium: serine hydroxymethyltransferase [Milano 2015]; SHMT [Milano 2015]
Protein in Trichomonas vaginalis: strains T1 and G3 [Mukherjee 2006]
Names used in Trichomonas vaginalis: serine hydroxymethyl transferase [Mukherjee 2006]; SHMT [Mukherjee 2006]
Protein in Hydrogenobacter thermophilus: gene HTH1832 [Chiba 2012]
Names used in Hydrogenobacter thermophilus: serine hydroxymethyltransferase [Chiba 2012]; SHMT [Chiba 2012]
Protein in Aphanothece halophytica: glyrA (I7H6W6) [Waditee-Sirisattha 2012]; studied in [Waditee-Sirisattha 2017]
Names used in Aphanothece halophytica: serine hydroxymethyltransferase [Waditee-Sirisattha 2012, Waditee-Sirisattha 2017]; SHMT [Waditee-Sirisattha 2012, Waditee-Sirisattha 2017]
Protein in Alcanivorax sp.: gene glyA [Yuan 2014]
Names used in Alcanivorax sp.: serine hydroxymethyltransferase [Yuan 2014]; SHMT [Yuan 2014]
Protein in Spinacia oleracea: studied in [Henricson 1988]
Protein in Neurospora crassa: studied in [Schirch 1982, Ogawa 2000]
Protein in Saccharolobus solfataricus: glyA (Q9UWT5) [Fratte 1997]; studied in [Paiardini 2003]
Names used in Saccharolobus solfataricus: SHMT [Paiardini 2003]
Protein in Medicago truncatula: MTR_2g018290 (G7ILW0) [Ruszkowski 2018]
Names used in Medicago truncatula: serine hydroxymethyltransferase [Ruszkowski 2018]; SHMT3 [Ruszkowski 2018]
Protein in Corynebacterium glutamicum: strain ATCC 13032 [Stolz 2007]; strain ATCC13032 [Schweitzer 2009]
Names used in Corynebacterium glutamicum: serine hydroxymethyltransferase [Stolz 2007, Schweitzer 2009]; SHMT [Stolz 2007, Schweitzer 2009]
Protein in Leishmania major: studied in [Gagnon 2006]
Names used in Leishmania major: serine hydroxymethyltransferase [Gagnon 2006]; SHMT-L [Gagnon 2006]; SHMT-S [Gagnon 2006]
Protein in Burkholderia cenocepacia: glyA (B4ECY9) (gene glyA) [Milano 2015]
Names used in Burkholderia cenocepacia: serine hydroxymethyltransferase [Milano 2015]; SHMT [Milano 2015]
Protein in Burkholderia pseudomallei: A0A069BAT4 (gene glyA) [Milano 2015]
Names used in Burkholderia pseudomallei: serine hydroxymethyltransferase [Milano 2015]; SHMT [Milano 2015]
Protein in Campylobacter jejuni: glyA (Q9S6K1) (gene glyA) [Milano 2015]
Names used in Campylobacter jejuni: serine hydroxymethyltransferase [Milano 2015]; SHMT [Milano 2015]
Protein in Rickettsia rickettsii: glyA (A8GTI9) (gene glyA) [Milano 2015]
Names used in Rickettsia rickettsii: serine hydroxymethyltransferase [Milano 2015]; SHMT [Milano 2015]
Protein in Staphylococcus aureus: glyA (Q5HE87) (gene glyA) [Milano 2015]
Names used in Staphylococcus aureus: serine hydroxymethyltransferase [Milano 2015]; SHMT [Milano 2015]

References:
[Henricson 1988] Henricson, D.; Ericson, I. Serine hydroxymethyltransferase from spinach leaf mitochondria. Purification and characterization (1988), Physiol. Plant., 74, 602-606.
[Schirch 1982] Schirch, L. Serine hydroxymethyltransferase (1982), Adv. Enzymol. Relat. Areas Mol. Biol., 53, 83-112.
[Fratte 1997] Fratte, S.D.; White, R.H.; Maras, B.; Bossa, F.; Schirch, V. Purification and properties of serine hydroxymethyltransferase from Sulfolobus solfataricus (1997), J. Bacteriol., 179, 7456-7461.
[Ogawa 2000] Ogawa, H.; Gomi, T.; Fujioka, M. Serine hydroxymethyltransferase and threonine aldolase: are they identical? (2000), Int. J. Biochem. Cell Biol., 32, 289-301.
[Paiardini 2003] Paiardini, A.; Gianese, G.; Bossa, F.; Pascarella, S. Structural plasticity of thermophilic serine hydroxymethyltransferases (2003), Proteins, 50, 122-134.
[Stolz 2007] Stolz, M.; Peters-Wendisch, P.; Etterich, H.; Gerharz, T.; Faurie, R.; Sahm, H.; Fersterra, H.; Eggeling, L. Reduced folate supply as a key to enhanced L-serine production by Corynebacterium glutamicum (2007), Appl. Environ. Microbiol., 73, 750-755.
[Mukherjee 2006] Mukherjee, M.; Sievers, S.A.; Brown, M.T.; Johnson, P.J. Identification and biochemical characterization of serine hydroxymethyl transferase in the hydrogenosome of Trichomonas vaginalis (2006), Eukaryot. Cell, 5, 2072-2078.
[Gagnon 2006] Gagnon, D.; Foucher, A.; Girard, I.; Ouellette, M. Stage specific gene expression and cellular localization of two isoforms of the serine hydroxymethyltransferase in the protozoan parasite Leishmania (2006), Mol. Biochem. Parasitol., 150, 63-71.
[Schweitzer 2009] Schweitzer, J.E.; Stolz, M.; Diesveld, R.; Etterich, H.; Eggeling, L. The serine hydroxymethyltransferase gene glyA in Corynebacterium glutamicum is controlled by GlyR (2009), J. Biotechnol., 139, 214-221.
[Chiba 2012] Chiba, Y.; Terada, T.; Kameya, M.; Shimizu, K.; Arai, H.; Ishii, M.; Igarashi, Y. Mechanism for folate-independent aldolase reaction catalyzed by serine hydroxymethyltransferase (2012), FEBS J., 279, 504-514.
[Waditee-Sirisattha 2012] Waditee-Sirisattha, R.; Sittipol, D.; Tanaka, Y.; Takabe, T. Overexpression of serine hydroxymethyltransferase from halotolerant cyanobacterium in Escherichia coli results in increased accumulation of choline precursors and enhanced salinity tolerance (2012), FEMS Microbiol. Lett., 333, 46-53.
[Yuan 2014] Yuan, S.; Jiang, W.; Chen, L.; Guo, Y.; Liu, Z. A novel serine hydroxymethyltransferase from marine bacterium Alcanivorax sp. and its application on enzymatic synthesis of L-serine (2014), J. Mol. Catal. B, 109, 17-23.
[Milano 2015] Milano, T.; Di Salvo, M.L.; Angelaccio, S.; Pascarella, S. Conserved water molecules in bacterial serine hydroxymethyltransferases (2015), Protein Eng. Des. Sel., 28, 415-426.
[Waditee-Sirisattha 2017] Waditee-Sirisattha, R.; Kageyama, H.; Tanaka, Y.; Fukaya, M.; Takabe, T. Overexpression of halophilic serine hydroxymethyltransferase in fresh water cyanobacterium Synechococcus elongatus PCC7942 results in increased enzyme activities of serine biosynthetic pathways and enhanced salinity tolerance (2017), Arch. Microbiol., 199, 29-35 .
[Ruszkowski 2018] Ruszkowski, M.; Sekula, B.; Ruszkowska, A.; Dauter, Z. Chloroplastic serine hydroxymethyltransferase from Medicago truncatula A structural characterization (2018), Front. Plant Sci., 9, 584 .